Participants:
- D-cellotriono-1,5-lactone: CHEBI:143171; formula C18H30O16, charge 0; SMILES O=C1O[C@H](CO)[C@@H](O[C@@H]2O[C@H](CO)[C@@H](O[C@@H]3O[C@H](CO)[C@@H](O)[C@H](O)[C@H]3O)[C@H](O)[C@H]2O)[C@H](O)[C@H]1O
- H2O [water]: CHEBI:15377; formula H2O, charge 0; SMILES O
- D-cellotrionate: CHEBI:143175; formula C18H31O17, charge -1; SMILES O=C([O-])[C@H](O)[C@@H](O)[C@H](O[C@@H]1O[C@H](CO)[C@@H](O[C@@H]2O[C@H](CO)[C@@H](O)[C@H](O)[C@H]2O)[C@H](O)[C@H]1O)[C@H](O)CO
- H(+) [hydron]: CHEBI:15378; formula H, charge 1; SMILES [H+]
Reaction SMILES (left to right): O=C1O[C@H](CO)[C@@H](O[C@@H]2O[C@H](CO)[C@@H](O[C@@H]3O[C@H](CO)[C@@H](O)[C@H](O)[C@H]3O)[C@H](O)[C@H]2O)[C@H](O)[C@H]1O.[H]O[H]>>O=C([O-])[C@H](O)[C@@H](O)[C@H](O[C@@H]1O[C@H](CO)[C@@H](O[C@@H]2O[C@H](CO)[C@@H](O)[C@H](O)[C@H]2O)[C@H](O)[C@H]1O)[C@H](O)CO.[H+]
Status: approved, chemically balanced.

Literature: PMID:16332885

These participants make up RHEA:59692: D-cellotriono-1,5-lactone + H2O = D-cellotrionate + H(+)
Comment: This reaction can occur spontaneously.
